4-methyl-3-hydroxy-pentanoyl-ACP (cpd11547) in ModelSEED biochemistry

formula C17H31N2O9PRS, charge -1, mass 471.0

Formed in:
- NADPH + H+ + 4-methyl-3-oxo-pentanoyl-ACP <=> NADP + 4-methyl-3-hydroxy-pentanoyl-ACP (rxn05410, EC 1.1.1.0)
Consumed in:
- 4-methyl-3-hydroxy-pentanoyl-ACP <=> H2O + 4-methyl-trans-pent-2-enoyl-ACP (rxn05411, EC 4.2.1.0)